TLE1 corepressor complex (MASH1 promoter-corepressor complex) 1

Organism: Homo sapiens

Subunits:
Actin, cytoplasmic 1 (ACTB, UniProt P60709). Actins are highly conserved proteins that are involved in various types of cell motility and are ubiquitously expressed in all eukaryotic cells.
Heat shock 70 kDa protein 4 (HSPA4, UniProt P34932)
Myosin-10 (MYH10, UniProt P35580). Cellular myosin that appears to play a role in cytokinesis, cell shape, and specialized functions such as secretion and capping. Involved with LARP6 in the stabilization of type I collagen mRNAs for CO1A1 and CO1A2. During cell spreading, plays an important role in cytoskeleton reorganization, focal contacts formation (in the central part but not the margins of spreading cells), and lamellipodial extension; this function is mechanically antagonized by MYH9.
Nucleolin (NCL, UniProt P19338). Nucleolin is the major nucleolar protein of growing eukaryotic cells. It is found associated with intranucleolar chromatin and pre-ribosomal particles. It induces chromatin decondensation by binding to histone H1. It is thought to play a role in pre-rRNA transcription and ribosome assembly. May play a role in the process of transcriptional elongation. Binds RNA oligonucleotides with 5'-UUAGGG-3' repeats more tightly than the telomeric single-stranded DNA 5'-TTAGGG-3' repeats.
Non-POU domain-containing octamer-binding protein (NONO, UniProt Q15233). DNA- and RNA binding protein, involved in several nuclear processes. Binds the conventional octamer sequence in double stranded DNA. Also binds single-stranded DNA and RNA at a site independent of the duplex site. Involved in pre-mRNA splicing, probably as an heterodimer with SFPQ. Interacts with U5 snRNA, probably by binding to a purine-rich sequence located on the 3' side of U5 snRNA stem 1b. The SFPQ-NONO heteromer associated with MATR3 may play a role in nuclear retention of defective RNAs. The SFPQ-NONO heteromer may be involved in DNA unwinding by modulating the function of topoisomerase I/TOP1. The SFPQ-NONO heteromer may be involved in DNA nonhomologous end joining (NHEJ) required for double-strand break repair and V(D)J recombination and may stabilize paired DNA ends. In vitro, the complex strongly stimulates DNA end joining, binds directly to the DNA substrates and cooperates with the Ku70/G22P1-Ku80/XRCC5 (Ku) dimer to establish a functional preligation complex. Nono is involved in transcriptional regulation. The SFPQ-NONO-NR5A1 complex binds to the CYP17 promoter and regulates basal and cAMP-dependent transcriptional avtivity. NONO binds to an enhancer element in long terminal repeats of endogenous intracisternal A particles (IAPs) and activates transcription
Nucleophosmin (NPM1, UniProt P06748). Involved in diverse cellular processes such as ribosome biogenesis, centrosome duplication, protein chaperoning, histone assembly, cell proliferation, and regulation of tumor suppressors p53/TP53 and ARF. Binds ribosome presumably to drive ribosome nuclear export. Associated with nucleolar ribonucleoprotein structures and bind single-stranded nucleic acids. Acts as a chaperonin for the core histones H3, H2B and H4. Stimulates APEX1 endonuclease activity on apurinic/apyrimidinic (AP) double-stranded DNA but inhibits APEX1 endonuclease activity on AP single-stranded RNA. May exert a control of APEX1 endonuclease activity within nucleoli devoted to repair AP on rDNA and the removal of oxidized rRNA molecules. In concert with BRCA2, regulates centrosome duplication. Regulates centriole duplication: phosphorylation by PLK2 is able to trigger centriole replication. Negatively regulates the activation of EIF2AK2/PKR and suppresses apoptosis through inhibition of EIF2AK2/PKR autophosphorylation.
Poly [ADP-ribose] polymerase 1 (PARP1, UniProt P09874), EC 2.4.2.30. Involved in the base excision repair (BER) pathway, by catalyzing the poly(ADP-ribosyl)ation of a limited number of acceptor proteins involved in chromatin architecture and in DNA metabolism. This modification follows DNA damages and appears as an obligatory step in a detection/signaling pathway leading to the reparation of DNA strand breaks. Mediates the poly(ADP-ribosyl)ation of APLF and CHFR. Positively regulates the transcription of MTUS1 and negatively regulates the transcription of MTUS2/TIP150. With EEF1A1 and TXK, forms a complex that acts as a T-helper 1 (Th1) cell-specific transcription factor and binds the promoter of IFN-gamma to directly regulate its transcription, and is thus involved importantly in Th1 cytokine production.
DNA repair protein RAD50 (RAD50, UniProt Q92878), EC 3.6.-.-. Component of the MRN complex, which plays a central role in double-strand break (DSB) repair, DNA recombination, maintenance of telomere integrity and meiosis. The complex possesses single-strand endonuclease activity and double-strand-specific 3'-5' exonuclease activity, which are provided by MRE11A. RAD50 may be required to bind DNA ends and hold them in close proximity. This could facilitate searches for short or long regions of sequence homology in the recombining DNA templates, and may also stimulate the activity of DNA ligases and/or restrict the nuclease activity of MRE11A to prevent nucleolytic degradation past a given point. The complex may also be required for DNA damage signaling via activation of the ATM kinase. In telomeres the MRN complex may modulate t-loop formation.
Transducin-like enhancer protein 1 (TLE1, UniProt Q04724). Transcriptional corepressor that binds to a number of transcription factors. Inhibits NF-kappa-B-regulated gene expression. Inhibits the transcriptional activation mediated by FOXA2, and by CTNNB1 and TCF family members in Wnt signaling. The effects of full-length TLE family members may be modulated by association with dominant-negative AES. Unusual function as coactivator for ESRRG.
DNA topoisomerase 2-beta (TOP2B, UniProt Q02880), EC 5.99.1.3. Control of topological states of DNA by transient breakage and subsequent rejoining of DNA strands. Topoisomerase II makes double-strand breaks. Indirectly ivolved in vitamin D- coupled transcription regulation via its association with the WINAC complex, a chromatin-remodeling complex recruited by vitamin D receptor (VDR), which is required for the ligand-bound VDR- mediated transrepression of the CYP27B1 gene